Involvement of Natural Polyphenols in the Chemoprevention of Cervical Cancer
PMC8396230
